Amine and Polyamine Biosynthesis (MetaCyc pathway class)

ModelSEED biochemistry holds 76 reactions in this class.

Narrower classes: Betaine Biosynthesis; Choline Biosynthesis; Putrescine Biosynthesis; Spermidine Biosynthesis

Pathways whose reactions all fall in this class (46):
- β-alanine betaine biosynthesis (3 reactions)
- aminopropylcadaverine biosynthesis (2 reactions)
- arginine dependent acid resistance (1 reactions)
- choline biosynthesis I (6 reactions)
- choline biosynthesis II (3 reactions)
- choline biosynthesis III (3 reactions)
- choline degradation I (2 reactions)
- creatine biosynthesis (2 reactions)
- creatine-phosphate biosynthesis (1 reactions)
- diacylglycerol biosynthesis (PUFA enrichment in oilseed) (1 reactions)
- ectoine biosynthesis (5 reactions)
- glutathionylspermidine biosynthesis (2 reactions)
- glycine betaine biosynthesis I (Gram-negative bacteria) (2 reactions)
- glycine betaine biosynthesis II (Gram-positive bacteria) (2 reactions)
- glycine betaine biosynthesis III (plants) (3 reactions)
- glycine betaine biosynthesis IV (from glycine) (3 reactions)
- glycine betaine biosynthesis V (from glycine) (3 reactions)
- histamine biosynthesis (1 reactions)
- homospermidine biosynthesis (1 reactions)
- inosine 5'-phosphate degradation (4 reactions)
- L-arginine biosynthesis I (via L-ornithine) (9 reactions)
- L-arginine degradation III (arginine decarboxylase/agmatinase pathway) (2 reactions)
- L-arginine degradation IV (arginine decarboxylase/agmatine deiminase pathway) (3 reactions)
- L-arginine degradation VII (arginase 3 pathway) (1 reactions)
- L-lysine degradation I (1 reactions)
- L-ornithine biosynthesis I (5 reactions)
- norspermidine biosynthesis (6 reactions)
- octopamine biosynthesis (2 reactions)
- phosphatidylcholine biosynthesis II (5 reactions)
- putrescine biosynthesis I (2 reactions)
- putrescine biosynthesis II (3 reactions)
- putrescine biosynthesis III (1 reactions)
- putrescine biosynthesis IV (4 reactions)
- serinol biosynthesis (2 reactions)
- spermidine biosynthesis I (2 reactions)
- spermidine biosynthesis II (4 reactions)
- spermidine biosynthesis III (4 reactions)
- spermine biosynthesis (2 reactions)
- superpathway of arginine and polyamine biosynthesis (16 reactions)
- superpathway of choline biosynthesis (12 reactions)
- superpathway of polyamine biosynthesis I (7 reactions)
- superpathway of polyamine biosynthesis II (7 reactions)
- superpathway of polyamine biosynthesis III (8 reactions)
- trypanothione biosynthesis (1 reactions)
- urate conversion to allantoin I (5 reactions)
- ureide biosynthesis (9 reactions)